Organism: Homo sapiens

Steps, following the curated links (steps without a link are placed after those that make their inputs):

1. POU5F1 (OCT4), SOX2, NANOG Bind the SALL1 Promoter
POU5F1 (OCT4), SOX2, and NANOG bind the promoter of the SALL1 gene (Boyer et al. 2005, Yang et al. 2010) and activate expression (Babaie et al. 2007). SALL4 binds the SALL1 promoter and represses expression thus making SALL4 and POU5F1 antagonistic (Yang et al. 2010).
Equation: SALL1 gene + SOX2 + POU5F1 + NANOG -> OCT4:SOX2:NANOG:SALL1 gene
Location: nucleoplasm
Where:
  OCT4:SOX2:NANOG:SALL1 gene = complex of SALL1 gene, SOX2, POU5F1, NANOG
Evidence (PubMed): 20505821, 16153702, 17068183, 22215994
Follows, from another pathway: Translation of OCT4 mRNA; Expression of SOX2; Expression of NANOG
Followed by: step 2

2. Expression of SALL1
The SALL1 gene is transcribed to yield mRNA and the mRNA is translated to yield protein. SALL1 mRNA and protein are expressed in pituitary, adrenal cortex and the placenta in addition to kidney, testicular, and ovarian cells (Ma et al 2002, Chai et al. 2006). Mutations in SALL1 cause Townes-Brocks syndrome. The protein localizes to pericentric heterochromatin (Netzer et al. 2001). POU5F1 (OCT4), SOX2, and NANOG bind the promoter of the SALL1 gene and enhance transcription (Boyer et al. 2005, Fong et al. 2008). SOX2 binds a site in the SALL1 promoter adjacent to the site bound by POU5F1 (Boyer et al. 2005). SALL4 binds the promoter of the SALL1 gene and represses transcription by associating with Mi-2 (NuRD) repressor complex (Lu et al. 2009, Yang et al. 2010).
Equation: SALL1 gene -> SALL1
Location: nucleoplasm
Positive regulators: OCT4:SOX2:NANOG:SALL1 gene (active unit: NANOG, POU5F1, SOX2)
Inhibitors (-): SALL4:SALL1 gene (active unit: SALL4)
Where:
  SALL4:SALL1 gene = complex of SALL1 gene, SALL4
Evidence (PubMed): 12065233, 20505821, 18388306, 19440552, 16153702, 16670092, 19696931, 11751684

3. POU5F1 (OCT4), SOX2, NANOG bind the FOXD3 promoter
The FOXD3 gene is bound by POU5F1 (OCT4) (Boyer et al. 2005, Jung et al. 2010), SOX2 (Boyer et al. 2005, Lister et al. 2009), and NANOG (Boyer et al. 2005, Lister et al. 2009) and POU5F1 activates expression (Babaie et al. 2007, Kunarso et al. 2010).
Equation: SOX2 + POU5F1 + NANOG + FOXD3 gene -> OCT4:SOX2:NANOG:FOXD3 gene
Location: nucleoplasm
Where:
  OCT4:SOX2:NANOG:FOXD3 gene = complex of SOX2, POU5F1, NANOG, FOXD3 gene
Evidence (PubMed): 20526341, 19829295, 16153702, 17068183
Follows, from another pathway: Translation of OCT4 mRNA; Expression of SOX2; Expression of NANOG
Followed by: step 4

4. Expression of FOXD3
The Forkhead box protein D3 (FOXD3) gene is transcribed and translated to yield FOXD3 protein. FOXD3 is expressed in blastomeres of the inner cell mass (Galan et al. 2010, Arduini et al. 2012). POU5F1 (OCT4), SOX2, and NANOG bind the promoter of the FOXD3 gene and POU5F1 enhances transcription (Babaie et al. 2007, Kunarso et al. 2010). The binding site of POU5F1 is not adjacent to the binding site of SOX2 on the FOXD3 promoter (Boyer et al. 2005). FOXD3 is a molecular marker of stem cells (Calloni et al.2013) and a balance of FOXD3 expression is required to maintain pluripotency (Arduini and Brinvalou 2012, inferred from mouse in Liu and Labosky 2008).
Equation: FOXD3 gene -> FOXD3
Location: nucleoplasm
Positive regulators: OCT4:SOX2:NANOG:FOXD3 gene (active unit: NANOG, POU5F1, SOX2)
Evidence (PubMed): 20526341, 18653770, 16153702, 17068183, 21049019, 22887036

5. POU5F1 (OCT4), SOX2, NANOG bind the TDGF1 promoter
The TDGF1 (CRIPTO) gene is bound by POU5F1 (OCT4) (Boyer et al. 2005, Jin et al. 2007, Tantin et al. 2008, Jung et al. 2010, Watanabe et al. 2010), SOX2 (Boyer et al. 2005, Lister et al. 2009), and NANOG (Boyer et al. 2005, Lister et al. 2009, Watanabe et al. 2010). POU5F1 (Babaie et al. 2007, Greber et al. 2007, Watanabe et al. 2010), SOX2 (Greber et al. 2007), and NANOG (Greber et al. 2007, Watanabe et al. 2010) activate expression. Embryonal carcinoma cells that express higher levels of TDGF1 are more tumorigenic (Watanabe et al. 2010).
Equation: TDGF1 gene (CRIPTO) + SOX2 + POU5F1 + NANOG -> POU5F1:SOX2:NANOG:TDGF1 gene
Location: nucleoplasm
Where:
  POU5F1:SOX2:NANOG:TDGF1 gene = complex of TDGF1 gene (CRIPTO), SOX2, POU5F1, NANOG
Evidence (PubMed): 18212089, 19829295, 17506876, 20549704, 16153702, 17068183, 17567999, 20505756
Follows, from another pathway: Translation of OCT4 mRNA; Expression of SOX2; Expression of NANOG
Followed by: step 6

6. Expression of TDGF1 (CRIPTO)
The TDGF1 (CRIPTO) gene is transcribed to yield mRNA and the mRNA is translated to yield protein. TDGF1/CRIPTO is expressed in embryonic stem cells (Adewumi et al. 2007, Li et al. 2006, Assou et al. 2009). GCNF (NR6A1) binds to the promoter of the TDGF1 (CRIPTO) gene and downregulates expression of TDGF1 (CRIPTO) during differentiation (Hentschke et al. 2006). POU5F1 (OCT4), SOX2, and NANOG bind the promoter of the TDGF1 gene and enhance transcription (Babaie et al. 2007, Greber et al. 2007, Watanabe et al. 2010). SOX2 binds the TDGF1 promoter adjacent to POU5F1 (Boyer et al. 2005). TDGF1 is a marker of undifferentiated stem cells (reviewed in Bianco et al. 2010, de Castro et al. 2010). Expression of TDGF1 is associated with tumorigenesis (Ciardiello et al. 1991).
Equation: TDGF1 gene (CRIPTO) [nucleoplasm] -> N-aspartyl-glycosylphosphatidylinositolethanolamine-TDGF1(31-188) (CRIPTO) [plasma membrane]
Positive regulators: POU5F1:SOX2:NANOG:TDGF1 gene [nucleoplasm] (active unit: NANOG, POU5F1, SOX2)
Inhibitors (-): GCNF:TDGF1 gene [nucleoplasm] (active unit: NR6A1-1)
Where:
  N-aspartyl-glycosylphosphatidylinositolethanolamine-TDGF1(31-188) (CRIPTO): with N-aspartyl-glycosylphosphatidylinositolethanolamine at 150
  GCNF:TDGF1 gene = complex of TDGF1 gene (CRIPTO), NR6A1-1
Evidence (PubMed): 17572666, 17204602, 20624125, 1715580, 20616345, 16978057, 17506876, 20549704, 16153702, 17068183, 19128516, 16954206
Leads on, in another pathway, to: The NODAL Receptor binds NODAL ligands

7. POU5F1 (OCT4), SOX2, NANOG bind the ZIC3 promoter
POU5F1 (OCT4), SOX2, and NANOG bind the promoter of the ZIC3 gene (Boyer et al. 2005, Lister et al. 2009) and POU5F1 (Babaie et al. 2007, Greber et al. 2007) and SOX2 (Greber et al. 2007) activate expression. In mouse, Zic3 binds the Nanog promoter and activates transcription, thus forming a positive feedback loop (Lim et al. 2010).
Equation: SOX2 + POU5F1 + ZIC3 gene + NANOG -> OCT4:SOX2:NANOG:ZIC3 gene
Location: nucleoplasm
Where:
  OCT4:SOX2:NANOG:ZIC3 gene = complex of SOX2, POU5F1, ZIC3 gene, NANOG
Evidence (PubMed): 19829295, 20872845, 17506876, 16153702, 17068183, 22215994
Follows, from another pathway: Translation of OCT4 mRNA; Expression of SOX2; Expression of NANOG
Followed by: step 8

8. Expression of ZIC3
The ZIC3 gene is transcribed to yield mRNA and the mRNA is translated to yield protein. POU5F1 (OCT4), SOX2, and NANOG bind the promoter of the ZIC3 gene and POU5F1 (Babaie et al. 2007, Greber et al. 2007) and SOX2 (Greber et al. 2007) enhances transcription. SOX2 binds adjacent to POU5F1 on the ZIC3 promoter (Boyer et al. 2005). ZIC3 is expressed in embryonic stem cells where it maintains pluripotency (Lim et al. 2007). As inferred from mouse, ZIC3 is involved in correct patterning during gastrulation (Ware et al. 2006) and mutations in ZIC3 cause heterotaxy in humans (Gebbia et al. 1997, Ware et al. 2004).
Equation: ZIC3 gene -> ZIC3
Location: nucleoplasm
Positive regulators: OCT4:SOX2:NANOG:ZIC3 gene (active unit: NANOG, POU5F1, SOX2)
Evidence (PubMed): 16397896, 9354794, 17267691, 18388306, 17506876, 14681828, 16153702, 17068183

9. POU5F1 (OCT4), SOX2, NANOG bind DPPA4 gene
POU5F1, SOX2, and NANOG bind the promoter of the DPPA4 gene and activate transcription of DPPA4 (Player et al. 2006, Boyer et al. 2007).
Equation: SOX2 + POU5F1 + DPPA4 gene + NANOG -> POU5F1:SOX2:NANOG:DPPA4 gene
Location: nucleoplasm
Where:
  POU5F1:SOX2:NANOG:DPPA4 gene = complex of SOX2, POU5F1, DPPA4 gene, NANOG
Evidence (PubMed): 16846370, 16153702
Follows, from another pathway: Translation of OCT4 mRNA; Expression of SOX2; Expression of NANOG

10. Expression of DPPA4
DPPA4 is expressed in pluripotent stem cells. The promoter of the DPPA4 gene binds OCT4 (POU5F1), SOX2, and NANOG (Player et al. 2006, Boyer et al. 2007, inferred from mouse homologs in Chakravarthy et al. 2008). OCT4 Knockdown experiments show OCT4 enhances expression of DPPA4 (Babaie et al. 2007).
Equation: DPPA4 gene -> DPPA4
Location: nucleoplasm
Positive regulators: POU5F1:SOX2:NANOG:DPPA4 gene (active unit: NANOG, POU5F1, SOX2)
Evidence (PubMed): 16846370, 16153702, 17068183, 18366076
Follows, from another pathway: POU5F1 (OCT4), SOX2, NANOG bind the SOX2 promoter

11. POU5F1 (OCT4), SOX2, NANOG bind the STAT3 promoter
The STAT3 gene is bound by POU5F1 (OCT4) (Boyer et al. 2005, Lister et al. 2009, Jung et al. 2010), SOX2 (Boyer et al. 2005, Lister et al. 2009), and NANOG (Boyer et al. 2005, Lister et al. 2009) and POU5F1 (Babaie et al. 2007, Greber et al. 2007), SOX2 (Greber et al. 2007), and NANOG (Greber et al. 2007) activate expression.
Equation: STAT3 gene + SOX2 + POU5F1 + NANOG -> OCT4:SOX2:NANOG:STAT3 gene
Location: nucleoplasm
Where:
  OCT4:SOX2:NANOG:STAT3 gene = complex of STAT3 gene, SOX2, POU5F1, NANOG
Evidence (PubMed): 19829295, 17506876, 16153702, 17068183, 20505756
Follows, from another pathway: Translation of OCT4 mRNA; Expression of SOX2; Expression of NANOG
Followed by: step 12

12. Expression of STAT3
The STAT3 gene is transcribed to yield mRNA and the mRNA is translated to yield protein. STAT3 is expressed in embryonic stem cells (Schuringa et al. 2002, Fong et al. 2008). POU5F1 (OCT4), SOX2, and NANOG bind the promoter of the STAT3 gene and enhance transcription (Boyer et al. 2005, Greber et al. 2007, Fong et al. 2008). The binding site of POU5F1 is adjacent to the binding site of SOX2 in the STAT3 promoter (Boyer et al. 2005). Signaling by LIF via STAT3 in murine but not human stem cells is sufficient to prevent differentiation (Schuringa et al. 2002, Humphrey et al. 2004, Daheron et al. 2004).
Equation: STAT3 gene [nucleoplasm] -> STAT3 [cytosol]
Positive regulators: OCT4:SOX2:NANOG:STAT3 gene [nucleoplasm] (active unit: NANOG, POU5F1, SOX2)
Evidence (PubMed): 15277698, 18388306, 17506876, 16153702, 11855863, 15342941, 7545930
Leads on, in another pathway, to: STAT1,STAT3 binds PKR

13. POU5F1 (OCT4), SOX2, NANOG bind the EPHA1 promoter
The EPHA1 gene is bound by POU5F1 (OCT4) (Boyer et al. 2005, Jin et al. 2007, Jung et al. 2010, Kunarso et al. 2010, Goke et al. 2011), SOX2 (Boyer et al. 2005, Lister et al. 2009), NANOG (Boyer et al. 2005, Lister et al. 2009, Kunarso et al. 2010) and expression of the EPHA1 mRNA is activated by POU5F1 (Babaie et al. 2007, Greber et al. 2007, Kunarso et al. 2010), SOX2 (Greber et al. 2007), and NANOG (Greber et al. 2007).
Equation: SOX2 + POU5F1 + NANOG + EPHA1 gene -> OCT4:SOX2:NANOG:EPHA1 gene
Location: nucleoplasm
Where:
  OCT4:SOX2:NANOG:EPHA1 gene = complex of SOX2, POU5F1, NANOG, EPHA1 gene
Evidence (PubMed): 20526341, 19829295, 17506876, 16153702, 17068183, 17567999, 22215994, 20505756
Follows, from another pathway: Translation of OCT4 mRNA; Expression of SOX2; Expression of NANOG
Followed by: step 14

14. Expression of EPHA1
The EPHA1 gene is transcribed to yield mRNA and the mRNA is translated to yield protein. EPHA1 is expressed most highly in epidermis of skin and is downregulated in nonmelanomal skin cancers (Hafner et al. 2006). EPHA1 is expressed at lower levels in liver, colon, small intestine, bladder, kidney, prostate, and thymus (Hafner et al. 2006). POU5F1 (OCT4), SOX2, and NANOG bind the promoter of the EPHA1 gene and OCT4 (Babaie et al. 2007, Greber et al. 2007, Kunarso et al. 2010), SOX2 (Greber et al. 2007) and NANOG (Greber et al. 2007) enhance transcription. The binding site of POU5F1 is adjacent to the binding site of SOX2 on the promoter of EPHA1 (Boyer et al. 2005). Expression and kinase activity of EPHA1 correlate with maintenance of pluripotency (Son et al. 2013).
Equation: EPHA1 gene [nucleoplasm] -> EphA1 [plasma membrane]
Positive regulators: OCT4:SOX2:NANOG:EPHA1 gene [nucleoplasm] (active unit: NANOG, POU5F1, SOX2)
Evidence (PubMed): 20526341, 24218367, 16862074, 17506876, 16153702, 17068183
Leads on, in another pathway, to: EPHAs bind EFNAs

15. POU5F1 (OCT4), SOX2, NANOG bind the FGF2 promoter
The FGF2 gene is bound by POU5F1 (OCT4) (Boyer et al. 2005), SOX2 (Boyer et al. 2005, Lister et al. 2009), NANOG (Boyer et al. 2005, Lister et al. 2009) and expression of the FGF2 mRNA is activated by POU5F1 (Babaie et al. 2007, Greber et al. 2007) and SOX2 (Greber et al. 2007).
Equation: SOX2 + FGF2 gene + POU5F1 + NANOG -> OCT4:SOX2:NANOG:FGF2 gene
Location: nucleoplasm
Where:
  OCT4:SOX2:NANOG:FGF2 gene = complex of SOX2, FGF2 gene, POU5F1, NANOG
Evidence (PubMed): 19829295, 17506876, 16153702, 17068183
Follows, from another pathway: Translation of OCT4 mRNA; Expression of SOX2; Expression of NANOG
Followed by: step 16

16. Expression of FGF2
The FGF2 (bFGF) gene is transcribed to yield mRNA and the mRNA is translated to yield protein. FGF2 is expressed in most tissues including kidney, skin, liver, ureter, and vasculature (Hughes and Hall 1993). FGF2 is expressed in about 35% of tumor lines (Chandler et al. 1999). POU5F1 (OCT4), SOX2, and NANOG bind the promoter of the FGF2 gene and POU5F1 (Babaie et al. 2007, Greber et al. 2007) and SOX2 (Greber et al. 2007) enhance transcription. The binding site of POU5F1 is adjacent to the binding site of SOX2 on the FGF2 promoter (Boyer et al. 2005). FGF2 maintains human embryonic stem cells in an undifferentiated state (Dvorak et al. 2005, Eiselleova et al. 2009).
Equation: FGF2 gene [nucleoplasm] -> FGF2(143-288) [extracellular region]
Positive regulators: OCT4:SOX2:NANOG:FGF2 gene [nucleoplasm] (active unit: NANOG, POU5F1, SOX2)
Evidence (PubMed): 9807024, 15955829, 10209961, 17506876, 19544431, 16153702, 7688835, 17068183
Leads on, in another pathway, to: FGFR3c binds to FGF; FGFR1c binds to FGF; FGFR1b binds to FGF; FGFR4 binds to FGF

Members (13): CRIPTO, DPPA4, EPHA1, FGF2, FOXD3, NANOG, NR6A1, POU5F1, SALL1, SALL4, SOX2, STAT3, ZIC3

Name of the pathway: POU5F1 (OCT4), SOX2, NANOG activate genes related to proliferation
Reactome R-HSA-2892247

Part of: Transcriptional regulation of pluripotent stem cells

POU5F1 (OCT4), SOX2, and NANOG bind elements in the promoters of target genes. The target genes of each transcription factor overlap extensively: POU5F1, SOX2, and NANOG co-occupy at least 353 genes (Boyer et al. 2005). About half of POU5F1 targets also bind SOX2 and about 90% of these also bind NANOG (Boyer et al. 2005). Upon binding the transcription factors activate expression of one subset of target genes and repress another subset (Kim et al. 2006, Matoba et al. 2006, Player et al. 2006, Babaie et al. 2007). The targets listed in this module are those that have been described as composing activated genes in the core transcriptional network of pluripotent stem cells (Assou et al. 2007, Chavez et al. 2009, Jung et al. 2010). Inferences from mouse to human have been made with caution because of significant differences between the two species (Ginis et al. 2004).
Evidence (PubMed): 17204602, 17183653, 15110706, 16819296, 16846370, 16153702, 17068183, 19604364, 20505756